Fibrinogen-binding protein (gene FIB, UniProt P68799, HMDBP13511)

Organism: Staphylococcus aureus subsp. aureus Mu50
Specific function: Extracellular fibrinogen-binding protein that plays an important role in virulence. By interacting with the alpha chain of fibrinogen and its derivative fibrin, enhances a non-functional interaction between fibrinogen and platelets and is responsible for repression of fibrinogen-dependent platelet aggregation. In addition, assembles a fibrinogen protective shield around the bacteria which results in impaired phagocytic clearance by the host. Mechanistically, interacts with host complement C3b deposited on the surface of the bacterium via its C-terminal and then recruits fibrinogen via its N-terminal.
Domains: efb-c (PF12199)

Associated metabolites
Fibrin

Pathways
Staphylococcus aureus infection (map05150)

Gene Ontology
Biological process: pathogenesis
Cellular component: extracellular space
Molecular function: complement binding

References
PMID 11418146, PMID 17351618